Organism: Mus musculus
Assembly: Heterotetramer

Components:
Grin2a (Glutamate receptor ionotropic, NMDA 2A, UniProt P35436), 2 copies
Grin1 (Glutamate receptor ionotropic, NMDA 1, UniProt P35438), 2 copies

Ligands: glycine (CHEBI:15428); L-glutamic acid (L-glutamate, CHEBI:16015); N-methyl-D-aspartic acid (NMDA, CHEBI:31882); D-serine (CHEBI:16523); calcium ion (Ca2+, CHEBI:29108)
Antagonists: magnesium ion (Mg2+, CHEBI:18420); zinc ion (Zn2+, CHEBI:29105); proton (H+, CHEBI:24636)
Evidence: biological system reconstruction evidence based on orthology evidence used in manual assertion (ECO:0005544)
References: PMID 22246434, PMID 18184566, PMID 25556790, PMID 19793963, PMID 26282925, PMID 24386575

Complex: NMDA receptor complex, GluN1-GluN2A
Complex Portal accession: CPX-290
Also called: Glutamate NMDA receptor; GRIN1/GRIN2A; NMDA receptor complex, GluN1/2A; N-methyl-D-aspartate receptor complex, GluN1-GluN2A

Voltage-gated ion channel of the ionotrophic glutamate receptor (iGluR) family that is characterised by high calcium permeability and very slow deactivation. Activated by simultaneous binding of glycine to GluN1 and L-glutamate to GluN2. Blocked by physiological concentrations of extracellular magnesium which is released by membrane depolarization. Predominantly post-synaptic receptor that mediates mostly the late/slow phase of the majority of the fast excitatory neurotransmission in the mammalian brain where it plays a key role in synaptic plasticity, synaptogenesis, excitotoxicity, memory acquisition and learning. Combinations of different receptor isoforms and their splice variants result in formation of ion channels with distinct spatiotemporal expression patterns and pharmacological and electrophysiological properties. Replacement of one or more subunits with GluN3A (A2AIR5) or GluN3B (Q91ZU9) subunits results in relatively Ca2+-impermeable cation channels that are resistant to Mg2+.

Properties: Obligate heterotetramer formed around a central pore, with distinct domains that are arranged in parallel for all subunits. Topology of the N1/N2 units probably of 1-2-1-2 arrangement but some experiments suggest 1-1-2-2 arrangement. The GluN1 subunits occupy a proximal position, closer to the central axis of the channel pore than that of GluN2/N3 subunits. GluN1 and GluN3 bind allosteric activators glycine or D-serine and GluN2 binds allosteric activators L-glutamate or NMDA at the extracellular ligand-binding domain formed by the N1-N2/N3 heterodimers. NMDA mimicks the action of glutamate, specifically binds to GluN2 subunits and regulates the NMDA-type iGlu receptors only. Polyamines act as allosteric modulators by binding to the extracellular n-terminal domain (NTD). Zn2+ acts as an allosteric inhibitor by binding to the bilobed cleft of the NTD. H+ also acts as an allosteric inhibitor but its binding site remains uncertain. Mg2+ binds the "GluN2 S/L site" of the transmembrane domain.

Gene Ontology: N-methyl-D-aspartate selective glutamate receptor activity (GO:0004972); postsynaptic membrane (GO:0045211); extracellular-glutamate-gated ion channel activity (GO:0005234); voltage-gated cation channel activity (GO:0022843); glycine binding (GO:0016594); glutamate binding (GO:0016595); calcium ion binding (GO:0005509); ionotropic glutamate receptor signaling pathway (GO:0035235); regulation of neuronal synaptic plasticity (GO:0048168); positive regulation of synaptic transmission, glutamatergic (GO:0051968); cation transmembrane transport (GO:0098655); regulation of cation transmembrane transport (GO:1904062); positive regulation of excitatory postsynaptic membrane potential (GO:2000463); N-methyl-D-aspartate selective glutamate receptor complex (GO:0017146); zinc ion binding (GO:0008270); proton binding (GO:1901691); magnesium ion binding (GO:0000287); plasma membrane (GO:0005886)